Curated chemical-gene interactions, Comparative Toxicogenomics Database
Organism: Didelphidae

Interactions in context:
- the compound inhibits the reaction [lipopolysaccharide, E coli O55-B5 results in increased expression of NOS2 mRNA] (PMID 11730361)

Compound: pimagedine (MeSH C004479)
